BIIE 0246
organism not stated, Comparative Toxicogenomics Database, MeSH C403256

BIIE 0246 results in decreased activity of protein:
- NPY2R (PMID 18005069)

Interactions in context:
- [BIIE 0246 results in decreased activity of NPY2R protein] inhibits the reaction [NPY protein results in decreased susceptibility to Pilocarpine] (PMID 18005069)
- BIIE 0246 binds to and results in decreased activity of NPY2R protein (PMID 15716408)
